Target: IFNK
Organism: Homo sapiens
Identifier: Q9P0W0
Protein name: Interferon kappa

Regulation collected from pathway and interaction resources:
1. Binding partners, no direction known: IRF3 [KEGG]; IRF7 [KEGG]; NFKB1 [KEGG]

Intercellular roles and location: ecm, ligand, secreted, transmembrane, transmembrane predicted
SignaLink pathways: JAK/STAT